A drug

Properties:
* Component: Ephedra herb, Apricot kernel, Coix seed, Glycyrrhiza

Efficacy:
* Analgesic, Anti-inflammatory, Antirheumatic, Wart removal

This drug is Makyoyokukanto.
KEGG drug D07045

Classification:
* Therapeutic category of drugs in Japan > 5  Crude drugs and Chinese medicine formulations > 52  Traditional Chinese medicines > 520  Traditional Chinese medicines > 5200  Traditional Chinese medicines
* Classification of Japanese OTC drugs > Kampo preparations > 78 Kampo formulas (210 formulas)
* Risk category of Japanese OTC drugs > Second-class OTC drugs > TCM formulas > Makyoyokukanto
* Traditional Chinese Medicine in Japan > Formulas > Formulas for dampness > Antirheumatic formulas

Comment:
* Therapeutic category: 5200
* Product: D07045<JP>

Cross-references:
* PubChem: 51091387
